MNXR200577: reaction in the MetaNetX namespace

Reaction: 2 superoxide + NAD(P) = NAD(P)H + 2 O2
Not balanced or not checked.
Compounds:
- superoxide (MNXM1107906; chebi:18421), O2, charge -1, SMILES [O][O-]
- NAD(P) (MNXM137; metacycM:NAD-P-OR-NOP), C21H25N7O14P2*, charge -1, SMILES [*]O[C@@H]1[C@H](O)[C@@H](COP(=O)([O-])OP(=O)([O-])OC[C@H]2O[C@@H]([N+]3=CC=CC(C(N)=O)=C3)[C@H](O)[C@@H]2O)O[C@H]1N1C=NC2=C(N)N=CN=C21
- NAD(P)H (MNXM162231; metacycM:NADH-P-OR-NOP), C21H26N7O14P2*, charge -2, SMILES [*]O[C@@H]1[C@H](O)[C@@H](COP(=O)([O-])OP(=O)([O-])OC[C@H]2O[C@@H](N3C=CCC(C(N)=O)=C3)[C@H](O)[C@@H]2O)O[C@H]1N1C=NC2=C1N=CN=C2N
- O2 (MNXM735438; chebi:15379), O2, charge 0, SMILES O=O
EC numbers: 1.6.3

The same reaction in each source database:
- MetaCyc RXN0-7427: NAD(P)H + 2 dioxygen => NAD(P)+ + 2 superoxide + H+
